sdcbp2 (ZFIN:ZDB-GENE-030131-3727)
GO-CAM causal activity model. Organism: Danio rerio.

Annotated activities:
- sdcbp2 acts causally upstream of or within tissue regeneration [mutant phenotype: PMID 23607754]
- sdcbp2 acts causally upstream of or within synapse assembly [mutant phenotype: PMID 23607754]
- sdcbp2 acts causally upstream of or within response to hypoxia [direct assay: PMID 15994372]
- sdcbp2 acts causally upstream of or within epiboly involved in gastrulation with mouth forming second [mutant phenotype: PMID 22399807]
- sdcbp2 has phosphatidylinositol-3,4-bisphosphate binding [direct assay: PMID 22399807]
- sdcbp2 has syndecan binding [direct assay: PMID 22399807]